MNXR178335: RXN-9273.c

Reaction: scopoletin = Ayapin
Not balanced or not checked.
Compounds:
- scopoletin (MNXM3357; chebi:17488), C10H8O4, charge 0, SMILES COC1=C(O)C=C2OC(=O)C=CC2=C1
- Ayapin (MNXM43087; chebi:81483), C10H6O4, charge 0, SMILES O=C1C=CC2=C(C=C3OCOC3=C2)O1

The same reaction in each source database:
- ModelSEED rxn28474 (RXN-9273.c): Scopoletin = 2 H+ + Ayapin
